Alharbi2020 - An ODE-based model of the dynamics of tumor cell progression and its effects on normal cell growth and immune system functionality (BioModels BIOMD0000001023)

Organism: Homo sapiens
Publication: doi:10.3390/math8081285
Annotated as: GO:0002418, NCIT:C18670, DOID:162, GO:0002376

This ordinary differential equation model of tumor cell growth, called the normal-tumor-immune-unhealthy diet model (NTIUNHDM), is described by the publication: Alharbi, S.A.; Rambely, A.S. "A New ODE-Based Model for Tumor Cells and Immune System Competition" Mathematics 2020, 8, 1285. doi:10.3390/math8081285
Abstract: Changes in diet are heavily associated with high mortality rates in several types of cancer. In this paper, a new mathematical model of tumor cells growth is established to dynamically demonstrate the effects of abnormal cell progression on the cells affected by the tumor in terms of the immune system’s functionality and normal cells’ dynamic growth. This model is called the normal-tumor-immune-unhealthy diet model (NTIUNHDM) and governed by a system of ordinary differential equations. In the NTIUNHDM, there are three main populations normal cells, tumor cell and immune cells. The model is discussed analytically and numerically by utilizing a fourth-order Runge–Kutta method. The dynamic behavior of the NTIUNHDM is discussed by analyzing the stability of the system at various equilibrium points and the Mathematica software is used to simulate the model. From analysis and simulation of the NTIUNHDM, it can be deduced that instability of the response stage, due to a weak immune system, is classified as one of the main reasons for the coexistence of abnormal cells and normal cells. Additionally, it is obvious that the NTIUNHDM has only one stable case when abnormal cells begin progressing into early stages of tumor cells such that the immune cells are generated once. Thus, early boosting of the immune system might contribute to reducing the risk of cancer.

Compartments: Whole_organism (size 1) NCIT:C13413

Species
- Normal_cells: initial 1; CL:0000000
- Tumor_cells: initial 1; CL:0001063
- Immune_cells: initial 1.22; NCIT:C132890

Reactions
1. Normal_cell_growth: (nothing) => Normal_cells
   rate = Whole_organism * Rate_Law_for_Normal_cell_growth(r, Normal_cells, beta_1)
   GO:0008283
2. Normal_cell_death/inhibition: Normal_cells => (nothing)
   modifiers: Immune_cells (raises the rate), Tumor_cells (raises the rate)
   rate = Whole_organism * Rate_Law_for_Normal_cell_death_inhibition(eta, Normal_cells, Immune_cells, gamma, Tumor_cells)
   GO:0008219
3. Tumor_cell_growth: (nothing) => Tumor_cells
   modifier: Normal_cells (raises the rate)
   rate = Whole_organism * Rate_Law_for_Tumor_cell_growth(alpha_1, Tumor_cells, alpha_2, beta_2, Normal_cells)
   GO:0008283
4. Tumor_cell_death/inhibition: Tumor_cells => (nothing)
   modifier: Immune_cells (raises the rate)
   rate = Whole_organism * Rate_Law_for_Tumor_cell_death_inhibition(alpha_3, Tumor_cells, Immune_cells)
   GO:0008219, GO:0001906
5. Immune_cell_increase: (nothing) => Immune_cells
   modifiers: Normal_cells (raises the rate), Tumor_cells (raises the rate)
   rate = Whole_organism * Rate_Law_for_Immune_cell_increase(sigma, rho, Normal_cells, Immune_cells, m, rho_1, Tumor_cells, m_1)
   GO:0008283
6. Immune_cell_decrease: Immune_cells => (nothing)
   modifiers: Normal_cells (raises the rate), Tumor_cells (raises the rate)
   rate = Whole_organism * Rate_Law_for_Immune_cell_decrease(delta, Immune_cells, mu, Normal_cells, mu_1, Tumor_cells)
   GO:0008219

Functions
- Rate_Law_for_Normal_cell_growth(r, N, beta_1) = r * N * (1 - beta_1 * N)
- Rate_Law_for_Normal_cell_death_inhibition(eta, N, I, gamma, T) = eta * N * I + gamma * N * T
- Rate_Law_for_Tumor_cell_growth(alpha_1, T, alpha_2, beta_2, N) = alpha_1 * T * (1 - alpha_2 * T) + beta_2 * N * T
- Rate_Law_for_Tumor_cell_death_inhibition(alpha_3, T, I) = alpha_3 * T * I
- Rate_Law_for_Immune_cell_increase(sigma, rho, N, I, m, rho_1, T, m_1) = sigma + rho * N * I / (m + N) + rho_1 * T * I / (m_1 + T)
- Rate_Law_for_Immune_cell_decrease(delta, I, mu, N, mu_1, T) = delta * I + mu * N * I + mu_1 * T * I

Parameters
r = 0.4312; beta_1 = 2.99e-06; eta = 0.1379; gamma = 0.9314; alpha_1 = 0.4426; alpha_2 = 0.4; beta_2 = 1.189; alpha_3 = 0.1469; sigma = 0.7; delta = 0.57; mu = 0.813; rho = 0.271
m = 0.813; mu_1 = 0.3634; rho_1 = 0.7829; m_1 = 0.862